MNXR162795: Activation of Succinate

Reaction: succinyl-CoA + diphosphate + AMP = succinate + ATP + CoA
Mass and charge balanced.
Compounds:
- succinyl-CoA (MNXM1104774; chebi:57292), C25H35N7O19P3S, charge -5, SMILES CC(C)(COP(=O)([O-])OP(=O)([O-])OC[C@H]1O[C@@H](N2C=NC3=C2N=CN=C3N)[C@H](O)[C@@H]1OP(=O)([O-])[O-])[C@@H](O)C(=O)NCCC(=O)NCCSC(=O)CCC(=O)[O-]
- diphosphate (MNXM11; chebi:33019), HO7P2, charge -3, SMILES [H]OP(=O)([O-])OP(=O)([O-])[O-]
- AMP (MNXM728294; chebi:456215), C10H12N5O7P, charge -2, SMILES NC1=NC=NC2=C1N=CN2[C@@H]1O[C@H](COP(=O)([O-])[O-])[C@@H](O)[C@H]1O
- succinate (MNXM25; chebi:30031), C4H4O4, charge -2, SMILES O=C([O-])CCC(=O)[O-]
- ATP (MNXM3; chebi:30616), C10H12N5O13P3, charge -4, SMILES NC1=NC=NC2=C1N=CN2[C@@H]1O[C@H](COP(=O)([O-])OP(=O)([O-])OP(=O)([O-])[O-])[C@@H](O)[C@H]1O
- CoA (MNXM727276; chebi:57287), C21H32N7O16P3S, charge -4, SMILES CC(C)(COP(=O)([O-])OP(=O)([O-])OC[C@H]1O[C@@H](N2C=NC3=C2N=CN=C3N)[C@H](O)[C@@H]1OP(=O)([O-])[O-])[C@@H](O)C(=O)NCCC(=O)NCCS

The same reaction in each source database:
- BiGG SUCCACT (Activation of Succinate): AMP C10H12N5O7P + Diphosphate + Succinyl-CoA = ATP C10H12N5O13P3 + Coenzyme A + Succinate
- VMH SUCCACT: ATP + Coenzyme A + Succinate => AMP + Diphosphate + Succinyl-CoA
